Organism: Homo sapiens
Source: PanglaoDB, cell type

Members (49):
1. ACP5, AGER, AQP9, CA2, CASR, CCL3, CD68, CTSK, CX3CR1, DCSTAMP, EFNB2, EGFL7, EPHB1, ESR1, GRM8, HIF1A, IRAK3, ITGA2, ITGAV, ITGB1, ITGB3, ITGB5, ITPR3, KCNMA1, LTB4R, MMP9, NRP2, ONECUT1, OSCAR, P2RY6, PTH1R, PTPRA, RAB3B, RGS18, SEMA4D, SERPINF1, SLC2A1, SLC39A14, SMAD4, SNX10, SOST, SPP1, TAS1R3, THRA, TNFRSF11A, TNFRSF11B, TRPV5, VDR, ZBTB7A

Category: Osteoclasts